2,2'-Dihydroxy-4-methoxybenzophenone
KEGG compound C14283
Also called: Dioxybenzone

Properties
- Formula: C14H12O4
- Exact mass: 244.0736
- Mol weight: 244.24

Comment
- Same as: D03853

Cross-references
- CAS: 131-53-3
- PubChem: 17395283
- ChEBI: 34208
- NIKKAJI: J5.560C
